A biochemical reaction

## Equation
S-Adenosyl-L-methionine + 3-O-Phospho-alpha-D-Man-(1->2)-alpha-D-Man-(1->2)-[alpha-D-Man-(1->3)-alpha-D-Man-(1->3)-alpha-D-Man-(1->2)-alpha-D-Man-(1->2)]n-alpha-D-Man-(1->3)-alpha-D-Man-(1->3)-alpha-D-Man-(1->3)-alpha-D-GlcNAc-diphospho-ditrans,octacis-undecaprenol <=> S-Adenosyl-L-homocysteine + 3-O-Methylphospho-alpha-D-Man-(1->2)-alpha-D-Man-(1->2)-[alpha-D-Man-(1->3)-alpha-D-Man-(1->3)-alpha-D-Man-(1->2)-alpha-D-Man-(1->2)]n-alpha-D-Man-(1->3)-alpha-D-Man-(1->3)-alpha-D-Man-(1->3)-alpha-D-GlcNAc-diphospho-ditrans,octacis-undecaprenol

## Compounds
S-Adenosyl-L-methionine (C00019, C15H22N6O5S)
S-Adenosyl-L-homocysteine (C00021, C14H20N6O5S)
3-O-Phospho-alpha-D-Man-(1->2)-alpha-D-Man-(1->2)-[alpha-D-Man-(1->3)-alpha-D-Man-(1->3)-alpha-D-Man-(1->2)-alpha-D-Man-(1->2)]n-alpha-D-Man-(1->3)-alpha-D-Man-(1->3)-alpha-D-Man-(1->3)-alpha-D-GlcNAc-diphospho-ditrans,octacis-undecaprenol (C20762, C93H156NO40P3(C24H40O20)n)
3-O-Methylphospho-alpha-D-Man-(1->2)-alpha-D-Man-(1->2)-[alpha-D-Man-(1->3)-alpha-D-Man-(1->3)-alpha-D-Man-(1->2)-alpha-D-Man-(1->2)]n-alpha-D-Man-(1->3)-alpha-D-Man-(1->3)-alpha-D-Man-(1->3)-alpha-D-GlcNAc-diphospho-ditrans,octacis-undecaprenol (C20763, C94H158NO40P3(C24H40O20)n)

## Substrate-product pairs
S-Adenosyl-L-methionine / S-Adenosyl-L-homocysteine (RC00003)
3-O-Phospho-alpha-D-Man-(1->2)-alpha-D-Man-(1->2)-[alpha-D-Man-(1->3)-alpha-D-Man-(1->3)-alpha-D-Man-(1->2)-alpha-D-Man-(1->2)]n-alpha-D-Man-(1->3)-alpha-D-Man-(1->3)-alpha-D-Man-(1->3)-alpha-D-GlcNAc-diphospho-ditrans,octacis-undecaprenol / 3-O-Methylphospho-alpha-D-Man-(1->2)-alpha-D-Man-(1->2)-[alpha-D-Man-(1->3)-alpha-D-Man-(1->3)-alpha-D-Man-(1->2)-alpha-D-Man-(1->2)]n-alpha-D-Man-(1->3)-alpha-D-Man-(1->3)-alpha-D-Man-(1->3)-alpha-D-GlcNAc-diphospho-ditrans,octacis-undecaprenol (RC03220)

Name of this reaction: S-adenosyl-L-methionine:3-O-phospho-alpha-D-Man-(1->2)-alpha-D-Man-(1->2)-alpha-D-Man-(1->3)-alpha-D-Man-(1->3)-[alpha-D-Man-(1->2)-alpha-D-Man-(1->2)-alpha-D-Man-(1->3)-alpha-D-Man-(1->3)]n-alpha-D-Man-(1->3)-alpha-D-Man-(1->3)-alpha-D-GlcNAc-alpha-diphospho-ditrans,octacis-undecaprenol 3-phospho-methyltransferase
KEGG reaction R10658

## Enzymes
3-O-phospho-polymannosyl GlcNAc-diphospho-ditrans,octacis-undecaprenol 3-phospho-methyltransferase (EC 2.1.1.294)

## Orthologs
O-antigen chain-terminating bifunctional methyltransferase/kinase (wbdD, K18827)

## Cross-references
RHEA: 36642
